Ortholog: voltage-dependent calcium channel gamma-1
KEGG ortholog K04866
Symbol: CACNG1

## Pathways
- MAPK signaling pathway (map04010)
- Cardiac muscle contraction (map04260)
- Adrenergic signaling in cardiomyocytes (map04261)
- Oxytocin signaling pathway (map04921)
- Hypertrophic cardiomyopathy (map05410)
- Arrhythmogenic right ventricular cardiomyopathy (map05412)
- Dilated cardiomyopathy (map05414)

## Functional classification
- KEGG Orthology (KO) > Brite Hierarchies > Protein families: signaling and cellular processes > Ion channels
- Ion channels > Voltage-gated cation channels > Calcium channel, voltage-gated (Cav)

## Genes in model organisms
- Homo sapiens (human): CACNG1
- Mus musculus (house mouse): Cacng1
- Rattus norvegicus (rat): Cacng1
- Danio rerio (zebrafish): cacng1a, cacng1b

## Cross-references
- GO: 0005245
- TC: 8.A.16.1.1

## References
- Powers PA et al. Molecular characterization of the gene encoding the gamma subunit of the human skeletal muscle 1,4-dihydropyridine-sensitive Ca2+ channel (CACNLG), cDNA sequence, gene structure, and chromosomal location. J Biol Chem 268:9275-9 (1993) PMID:8387489
